Curated chemical-gene interactions, Comparative Toxicogenomics Database
Organism: organism not stated

Interactions in context:
- the compound affects the reaction [Nicotine inhibits the reaction [APP protein results in increased activity of CASP3 protein]] (PMID 14757701)
- the compound binds to and results in decreased activity of CHRNA7 protein (PMID 12511591)

Effects on cell and tissue processes:
- the compound results in decreased cell population proliferation, in Endothelial Cells (PMID 19401144)
- the compound results in increased negative regulation of acetylcholine-gated cation channel activity (PMID 30954810)

Compound: Mecamylamine (MeSH D008464)
